Malonyl-CoA biosynthesis in Rhizorhabdus wittichii (strain DSM 6014 / CCUG 31198 / JCM 15750 / NBRC 105917 / EY 4224 / RW1) (Sphingomonas wittichii)

Class: Lipid metabolism

Sub-pathway: malonyl-CoA from acetyl-CoA
Step 1 of 1: Acetyl-coenzyme A carboxylase carboxyl transferase subunit alpha, gene accA (Swit_0618), UniProt A5V3X0, EC 2.1.3.15
  N(6)-carboxybiotinyl-L-lysyl-[protein] + acetyl-CoA = N(6)-biotinyl-L-lysyl-[protein] + malonyl-CoA [RHEA:54728]
  Location: Cytoplasm
  Evidence for the pathway: by sequence model
